RPS12 (SGD:S000005896)
GO-CAM causal activity model. Organism: Saccharomyces cerevisiae S288C.

Annotated activities:
- RPS12 has structural constituent of ribosome [direct assay: PMID 3533916]
Other statements:
- RPS12 (part of cytosolic small ribosomal subunit) [direct assay: PMID 3533916]